Reaction: D-proline = 5-aminopentanoate
Not balanced or not checked.
Compounds:
- D-proline (MNXM162989; chebi:57726), C5H9NO2, charge 0, SMILES O=C([O-])[C@H]1CCC[NH2+]1
- 5-aminopentanoate (MNXM792; chebi:356010), C5H11NO2, charge 0, SMILES [NH3+]CCCCC(=O)[O-]

The same reaction in each source database:
- KEGG: 5-Aminopentanoate <=> D-Proline

Names: D-proline reductase; 2,4-diaminopentanoate dehydrogenase
EC numbers: 1.21.4.1 (D-proline reductase); 1.4.1.12 (2,4-diaminopentanoate dehydrogenase)
Source identifiers: KEGG R02825
MetaNetX MNXR107754
